D-ornithine 4,5-aminomutase
Rhea reaction RHEA:14893

Enzyme classification: EC 5.4.3.5, D-ornithine 4,5-aminomutase
Equation: D-ornithine = (2R,4S)-2,4-diaminopentanoate
Left side:
- D-ornithine [D-ornithinium(1+)]: CHEBI:57668; formula C5H13N2O2, charge 1; SMILES [NH3+]CCC[C@@H]([NH3+])C(=O)[O-]
Right side:
- (2R,4S)-2,4-diaminopentanoate [(2R,4S)-2,4-diazaniumylpentanoate]: CHEBI:58697; formula C5H13N2O2, charge 1; SMILES C[C@H]([NH3+])C[C@@H]([NH3+])C(=O)[O-]
Reaction SMILES (left to right): [NH3+]CCC[C@@H]([NH3+])C(=O)[O-]>>C[C@H]([NH3+])C[C@@H]([NH3+])C(=O)[O-]
Status: approved, chemically balanced.
Gene Ontology function: GO:0047831 D-ornithine 4,5-aminomutase activity
Cross-references: MetaCyc ORNMUTST-RXN; KEGG R02461
Comment: Published in: "Amino mutases." Baker J.J., Stadtman T.C. (In) Dolphin D. (eds.); B12, pp.2:203-231, Wiley Interscience, New York (1982).

Enzymes curated in Swiss-Prot (2 proteins, 1 organisms):
- Acetoanaerobium sticklandii (strain ATCC 12662 / DSM 519 / JCM 1433 / CCUG 9281 / NCIMB 10654 / HF) (Clostridium sticklandii): oraE, D-ornithine 4,5-aminomutase subunit beta (E3PY95; experimental; PMID:11577113, PMID:4711468); oraS, D-ornithine 4,5-aminomutase subunit alpha (E3PY96; experimental; PMID:11577113, PMID:4711468)

Literature: PMID:11577113, PMID:21899873, PMID:24562332, PMID:22239442, PMID:23311430, PMID:4711468
